ACOT13
Organism: Homo sapiens
Identifier: Q9NPJ3
Protein name: Acyl-coenzyme A thioesterase 13

Regulation collected from pathway and interaction resources:
1. HNF4A (Hepatocyte nuclear factor 4-alpha) acts on ACOT13 [SPIKE; PMID 18163890]
2. Signalling regulators without a cited paper, each activates ACOT13: PCTP [Wang]
3. FOXP3 (Forkhead box protein P3) regulates transcription of ACOT13 [HTRIdb; PMID 20554955]
4. Transcription factors without a cited paper, each regulates transcription of ACOT13: HNF4A [ENCODE-proximal, PAZAR, TFe, DoRothEA confidence A]
5. Binding partners, no direction known: ACOT13 [BioGRID, HINT, Lit-BM-17; PMID 19170545, 16934754]

Intercellular roles and location: intracellular